MNXR99690: (Gal)4 (Glc)1 (GlcNAc)3 (LFuc)3 (Cer)1 exchange

Reaction: (Gal)4 (Glc)1 (GlcNAc)3 (LFuc)3 (Cer)1 (MNXM7942) [side 1] = (Gal)4 (Glc)1 (GlcNAc)3 (LFuc)3 (Cer)1 (MNXM7942) [side 2]
Mass and charge balanced. Transport between compartments.

The same reaction in each source database:
- BiGG EX_fucfucfucgalacglc13galacglcgal14acglcgalgluside_hs_e ((Gal)4 (Glc)1 (GlcNAc)3 (LFuc)3 (Cer)1 exchange): (Gal)4 (Glc)1 (GlcNAc)3 (LFuc)3 (Cer)1 [model boundary] = (Gal)4 (Glc)1 (GlcNAc)3 (LFuc)3 (Cer)1 [extracellular]
- BiGG FUCFUCFUCGALACGLC13GALACGLCGAL14ACGLCGALGLUSIDEte (Blood group intracellular transport): (Gal)4 (Glc)1 (GlcNAc)3 (LFuc)3 (Cer)1 [cytosol] = (Gal)4 (Glc)1 (GlcNAc)3 (LFuc)3 (Cer)1 [extracellular]
- BiGG FUCFUCFUCGALACGLC13GALACGLCGAL14ACGLCGALGLUSIDEtg (Blood group intracellular transport): (Gal)4 (Glc)1 (GlcNAc)3 (LFuc)3 (Cer)1 [cytosol] = (Gal)4 (Glc)1 (GlcNAc)3 (LFuc)3 (Cer)1 [Golgi]
